Organism: Methanococcus maripaludis (strain C5 / ATCC BAA-1333)

Sub-pathway: L-ornithine and N-acetyl-L-glutamate from L-glutamate and N(2)-acetyl-L-ornithine (cyclic)
Step 1 of 1: Glutamate N-acetyltransferase, gene argJ (MmarC5_0705), UniProt A4FXT1, EC 2.3.1.35
  N(2)-acetyl-L-ornithine + L-glutamate = N-acetyl-L-glutamate + L-ornithine [RHEA:15349]
  Location: Cytoplasm
  Function: Catalyzes the transfer of the acetyl group from N(2)-acetylornithine to glutamate, forming N-acetylglutamate and L-ornithine.
  Evidence for the pathway: by sequence model

Sub-pathway: N(2)-acetyl-L-ornithine from L-glutamate
Step 2 of 4: Acetylglutamate kinase, gene argB (MmarC5_1614), UniProt A4G0C7, EC 2.7.2.8
  N-acetyl-L-glutamate + ATP = N-acetyl-L-glutamyl 5-phosphate + ADP [RHEA:14629]
  Location: Cytoplasm
  Function: Catalyzes the ATP-dependent phosphorylation of N-acetyl-L-glutamate.
  Evidence for the pathway: by sequence model
Step 3 of 4: N-acetyl-gamma-glutamyl-phosphate reductase, gene argC (MmarC5_1562), UniProt A4G075, EC 1.2.1.38
  N-acetyl-L-glutamate 5-semialdehyde + phosphate + NADP(+) = N-acetyl-L-glutamyl 5-phosphate + NADPH + H(+) [RHEA:21588]
  Location: Cytoplasm
  Function: Catalyzes the NADPH-dependent reduction of N-acetyl-5-glutamyl phosphate to yield N-acetyl-L-glutamate 5-semialdehyde.
  Evidence for the pathway: by sequence model

Sub-pathway: carbamoyl phosphate from bicarbonate
Step 1 of 1: Carbamoyl phosphate synthase small chain, gene carA (MmarC5_1820), UniProt A4G0Y3, EC 6.3.5.5
  hydrogencarbonate + L-glutamine + 2 ATP + H2O = carbamoyl phosphate + L-glutamate + 2 ADP + phosphate + 2 H(+) [RHEA:18633]
  L-glutamine + H2O = L-glutamate + NH4(+) [RHEA:15889]
  Evidence for the pathway: by sequence model

Sub-pathway: L-arginine from L-ornithine and carbamoyl phosphate
Step 1 of 3: Ornithine carbamoyltransferase, gene argF (MmarC5_1054), UniProt A4FYS5, EC 2.1.3.3
  carbamoyl phosphate + L-ornithine = L-citrulline + phosphate + H(+) [RHEA:19513]
  Location: Cytoplasm
  Evidence for the pathway: by sequence model
Step 3 of 3: Argininosuccinate lyase, gene argH (MmarC5_1671), UniProt A4G0I4, EC 4.3.2.1
  2-(N(omega)-L-arginino)succinate = fumarate + L-arginine [RHEA:24020]
  Location: Cytoplasm
  Evidence for the pathway: by sequence model

Pathway: L-arginine biosynthesis (amino-acid biosynthesis) in Methanococcus maripaludis (strain C5 / ATCC BAA-1333).
